HAO1 (Homo sapiens): relations recorded in Comparative Toxicogenomics Database
Gene-to-gene relations here were derived automatically, often by joining two papers through a shared chemical. They need not mean that one gene acts on the other.

HAO1 has its state changed by CXCL8 [PMID 25435355, 28238931]; HSPA1A [PMID 25435355, 31730894].
HAO1 is affected by 17beta-estradiol [PMID 20106945, 29458080]; N(alpha)-methyl-L-tryptophan [PMID 31054353]; aflatoxin B1 [PMID 20106945, 27153756]; aldehyde [PMID 25014914]; benzo[a]pyrene [PMID 19770486, 25435355, 27901495, 32234424]; butanal [PMID 26079696]; cyclosporin A [PMID 19770486, 20106945, 27989131]; paracetamol [PMID 29067470]; pentanal [PMID 26079696]; propanal [PMID 26079696]; silicon dioxide [PMID 25895662]; sodium arsenite [PMID 29301061]; valproic acid [PMID 15901671, 29154799].